Relations of Homo sapiens IQCA1 in Comparative Toxicogenomics Database, through Pathway Commons
Pathway Commons computed the links between genes from records about chemicals. Many just mean that two genes share a chemical or a treatment in the cited papers.

IQCA1 has its expression controlled by NOG [PMID 27188386].
IQCA1 is affected by 4,4'-sulfonyldiphenol [PMID 31601247]; Aflatoxin B2 alpha [PMID 30157460]; CGP 52608 [PMID 28238834]; N-methyl-4-phenylpyridinium [PMID 24810058]; acrolein [PMID 32699268, 32845096]; all-trans-retinoic acid [PMID 21934132]; alpha-pinene [PMID 32699268]; benzo[a]pyrene [PMID 27901495]; benzo[e]pyrene [PMID 30157460]; bisphenol A [PMID 27685785, 30951980]; calcitriol [PMID 21592394]; dorsomorphin [PMID 27188386]; entinostat [PMID 27188386]; lithium chloride [PMID 23527032]; methapyrilene [PMID 30157460]; methylmercury chloride [PMID 23179753, 28001369]; ozone [PMID 32699268, 32845096]; panobinostat [PMID 26272509, 27188386]; rifampicin [PMID 24552687]; sodium arsenite [PMID 22714537]; sunitinib [PMID 31533062]; testosterone [PMID 21592394]; trichostatin A [PMID 24935251]; valproic acid [PMID 23179753, 24383497, 24935251, 25979313, 26272509, 27188386 and 1 more]; volatile organic compound [PMID 32699268].
IQCA1 is in a complex with RORA.